N(6),N(6)-dimethyl-L-lysyl-[citrate synthase] (cpd42651) in ModelSEED biochemistry

Formed in:
- S-Adenosyl-L-methionine + N(6)-methyl-L-lysyl-[citrate synthase] <=> S-Adenosyl-homocysteine + H+ + N(6),N(6)-dimethyl-L-lysyl-[citrate synthase] (rxn53918)
Consumed in:
- S-Adenosyl-L-methionine + N(6),N(6)-dimethyl-L-lysyl-[citrate synthase] <=> S-Adenosyl-homocysteine + H+ + N(6),N(6),N(6)-trimethyl-L-lysyl-[citrate synthase] (rxn53919)